Candidate Homo sapiens genes, from OCR of the figure and alias matching: PC, ECT, PSD, PSS

Caption: Schematic overview ofP. knowlesi reactions in structural phospholipid biosynthesis as demonstrated by experimental work. Solid lines correspond to metabolite transport or biochemical reactions with an identified enzyme whereas dotted line correspond to reaction identified with unidentified enzyme. Squares represent the phospholipid end products. Hexagons represent the enzymes. R1 to R17 denote the reaction rates/fluxes. List of species : SerE = exogenous serine, Ser = intracellular serine, PS = phosphatidylserine, EtnE = exogenous ethanolamine, Etn = intracellullar ethanolamine, PEtn = phosphoethanolamine, PE = phosphatidylethanolamine, ChoE = exogenous choline, Cho = intracellular choline, PCho = phosphocholine, PC = phosphatidylcholine,DAG = diacylglycerol, SD = serine decarboxylase, PSSbe = phosphatidylserine synthase I, PMT = phosphoethanolamine-N-methyltransferase, PEMT = phosphophatidylethanolamine-N-methyltransferase, CCT = cholinephosphate cytidylyl transferase, ECT = ethanolaminephosphate cytidylyl transferase, CEPT = choline/ethanolamine phosphotransferase, CK = choline kinase, EK = ethanolamine kinase, NPP = New permeation pathway, OCT = Organic cationic transporter, ? = putative genes found.
Paper: Kinetic modelling of phospholipid synthesis in Plasmodium knowlesi unravels crucial steps and relative importance of multiple pathways. Partho Sen, et al. BMC Syst Biol. 2013;7:123-123. PMC3829661, F2
Pathway figure: Schematic overview ofP
